Lysine regulon
Clostridium bartlettii DSM 16795, RegPrecise 3

Biological process: Lysine biosynthesis
Effector: Lysine
Regulator family: RF00168
Regulog: Lysine - Clostridiaceae
Regulator type: RNA regulatory element
Size: 7 genes in 3 operons
Method: comparative genomics reconstruction; positions are relative to the first gene's start codon

Regulated operons:
- lysW. Element: AGTAAGGTAGAGGTG... at -263 (score 97.4). Genes: lysW (CLOBAR_01794): Predicted lysine transporter, NhaC family.
- asd-dapA-dapB-dapD. Element: TAACCTAAGTAGAGG... at -341 (score 99.3). Genes: asd (CLOBAR_00365): Aspartate-semialdehyde dehydrogenase (EC 1.2.1.11); dapA (CLOBAR_00364): Dihydrodipicolinate synthase (EC 4.2.1.52); dapB (CLOBAR_00363): Dihydrodipicolinate reductase (EC 1.3.1.26); dapD (CLOBAR_00362): 2,3,4,5-tetrahydropyridine-2,6-dicarboxylate N-acetyltransferase (EC 2.3.1.89).
- lysC-lysA. Element: AACCTAGGGTAGAGG... at -243 (score 86.2). Genes: lysC (CLOBAR_01961): Aspartokinase (EC 2.7.2.4); lysA (CLOBAR_01960): Diaminopimelate decarboxylase (EC 4.1.1.20).
